Isopentenyl diphosphate biosynthesis via DXP pathway in Shewanella woodyi (strain ATCC 51908 / MS32)

Class: Isoprenoid biosynthesis

Sub-pathway: isopentenyl diphosphate from 1-deoxy-D-xylulose 5-phosphate
Step 1 of 6: 1-deoxy-D-xylulose 5-phosphate reductoisomerase, gene dxr (Swoo_3275), UniProt B1KNT7, EC 1.1.1.267
  1-deoxy-D-xylulose 5-phosphate + NADPH + H(+) => 2-C-methyl-D-erythritol 4-phosphate + NADP(+) [RHEA:13717]
  Cofactors: Mg(2+), Mn(2+)
  Function: Catalyzes the NADPH-dependent rearrangement and reduction of 1-deoxy-D-xylulose-5-phosphate (DXP) to 2-C-methyl-D-erythritol 4-phosphate (MEP).
  Evidence for the pathway: by sequence model
Step 3 of 6: 4-diphosphocytidyl-2-C-methyl-D-erythritol kinase, gene ispE (Swoo_3688), UniProt B1KDU6, EC 2.7.1.148
  4-CDP-2-C-methyl-D-erythritol + ATP = 4-CDP-2-C-methyl-D-erythritol 2-phosphate + ADP + H(+) [RHEA:18437]
  Function: Catalyzes the phosphorylation of the position 2 hydroxy group of 4-diphosphocytidyl-2C-methyl-D-erythritol.
  Evidence for the pathway: by sequence model
Step 4 of 6: 2-C-methyl-D-erythritol 2,4-cyclodiphosphate synthase, gene ispF (Swoo_3347), UniProt B1KPT3, EC 4.6.1.12
  4-CDP-2-C-methyl-D-erythritol 2-phosphate = 2-C-methyl-D-erythritol 2,4-cyclic diphosphate + CMP [RHEA:23864]
  Cofactors: a divalent metal cation
  Evidence for the pathway: by sequence model
Step 5 of 6: 4-hydroxy-3-methylbut-2-en-1-yl diphosphate synthase (flavodoxin), gene ispG (Swoo_1544), UniProt B1KKJ2, EC 1.17.7.3
  (2E)-4-hydroxy-3-methylbut-2-enyl diphosphate + oxidized [flavodoxin] + H2O + 2 H(+) = 2-C-methyl-D-erythritol 2,4-cyclic diphosphate + reduced [flavodoxin] [RHEA:43604]
  Cofactors: [4Fe-4S] cluster
  Function: Converts 2C-methyl-D-erythritol 2,4-cyclodiphosphate (ME-2,4cPP) into 1-hydroxy-2-methyl-2-(E)-butenyl 4-diphosphate.
  Evidence for the pathway: by sequence model
